Data on one enzyme class from the literature (BRENDA) (part 2 of 3)
Reaction: Glutamyl endopeptidase; bonds cleaved include -Thr-Glu-Gly-Glu373-/-Ala-Arg-Gly-Ser- in the interglobular domain of mammalian aggrecan

Hashimoto, G.; Shimoda, M.; Okada, Y. ADAMTS4 (aggrecanase-1) interaction with the C-terminal domain of fibronectin inhibits proteolysis of aggrecan (2004), J. Biol. Chem., 279, 32483-32491.
Organisms: Bos taurus
Substrates and products: aggrecan + H2O -> fragments of aggrecan
Inhibitors (-): C-terminal 40-kDa fibronectin fragment (wild type enzyme IC50: 170 nM, complete inhibition at 750 nM); fibronectin (wild type enzyme IC50: 110 nM, complete inhibition at 500 nM); no inhibition of ADAMTS4 deletion mutants including DELTASp (DELTAArg693-Lys837, lacking the spacer domain)
IC50: 0.00011 mM for fibronectin (wild type enzyme IC50: 110 nM, complete inhibition at 500 nM); 0.00017 mM for C-terminal 40-kDa fibronectin fragment (wild type enzyme IC50: 170 nM, complete inhibition at 750 nM)
Source tissue: cartilage; chondrocyte
Molecular weight: 73000 Da (SDS-PAGE)
Temperature optimum: 37 °C
Cloning: expressed in Saccharomyces cerevisiae strain AH109 and in Escherichia coli strain DH5alpha
Purification: SP-Sepharose fast flow column chromatography
Application: degradation (degradation of cartilage proteoglycan (aggrecan) in osteoarthritis and rheumatoid arthritis)

Wainwright, S.D.; Bondeson, J.; Hughes, C.E. An alternative spliced transcript of ADAMTS4 is present in human synovium from OA patients (2006), Matrix Biol., 25, 317-320.
Organisms: Homo sapiens
Substrates and products: aggrecan + H2O -> fragments of aggrecan
Source tissue: synovium

Cross, N.A.; Chandrasekharan, S.; Jokonya, N.; Fowles, A.; Hamdy, F.C.; Buttle, D.J.; Eaton, C.L. The expression and regulation of ADAMTS-1, -4, -5, -9, and -15, and TIMP-3 by TGFbeta1 in prostate cells: relevance to the accumulation of versican (2005), Prostate, 63, 269-275.
Organisms: Homo sapiens
Substrates and products: versican + H2O -> ?
Inhibitors (-): tissue inhibitor of metalloproteinases-3 (TIMP-3)
Source tissue: prostate cancer cell line; prostate cell line

Song, R.H.; Tortorella, M.D.; Malfait, A.M.; Alston, J.T.; Yang, Z.; Arner, E.C.; Griggs, D.W. Aggrecan degradation in human articular cartilage explants is mediated by both ADAMTS-4 and ADAMTS-5 (2007), Arthritis Rheum., 56, 575-585.
Organisms: Homo sapiens
Substrates and products: aggrecan + H2O -> fragments of aggrecan
Source tissue: cartilage; chondrocyte

Wagsaeter, D.; Bjoerk, H.; Zhu, C.; Bjoerkegren, J.; Valen, G.; Hamsten, A.; Eriksson, P. ADAMTS-4 and -8 are inflammatory regulated enzymes expressed in macrophage-rich areas of human atherosclerotic plaques (2008), Atherosclerosis, 196, 514-522.
Organisms: Homo sapiens
Substrates and products: a disintegrin and metalloproteinase with thrombospondin motifs-4, aggrecanase 1
Activators (+): interferon gamma; expression is not stimulated by interleukin-1beta; tissue necrosis factor alpha
Source tissue: aorta (low expression in non-atherosclerotic aorta); atherosclerotic carotid plaque; coronary atherosclerotic plaque; macrophage; THP-1 cell

Wittwer, A.J.; Hills, R.L.; Keith, R.H.; Munie, G.E.; Arner, E.C.; Anglin, C.P.; Malfait, A.M.; Tortorella, M.D. Substrate-dependent inhibition kinetics of an active site-directed inhibitor of ADAMTS-4 (aggrecanase 1) (2007), Biochemistry, 46, 6393-6401.
Organisms: Mus musculus
Natural substrates and products: aggrecan + H2O -> fragments of aggrecan (cleavage at the Glu373-Ala374 site)
Substrates and products: K(6-(fluorescein-5-carboxamido)-hexanoic acid)-DVQEFRGVTAVIR-C(QSY9)-KGK + H2O -> C(QSY9) + KGK + K(6-(fluorescein-5-carboxamido)-hexanoic acid)-DVQEFRGVTAVIR
Inhibitors (-): QEYKAHHSYKLMS; SC81956 (demonstrates noncompetitive inhibition kinetics)
Ki: 0.0000228 mM for SC81956 (at 37°C); 0.026 mM for QEYKAHHSYKLMS (at 37°C)
Cloning: expressed in Sf9 cells

El Mabrouk, M.; Sylvester, J.; Zafarullah, M. Signaling pathways implicated in oncostatin M-induced aggrecanase-1 and matrix metalloproteinase-13 expression in human articular chondrocytes (2007), Biochim. Biophys. Acta, 1773, 309-320.
Organisms: Homo sapiens
Substrates and products: aggrecan + H2O -> fragments of aggrecan
Activators (+): interleukin-1beta (10 ng/ml); oncostatin M (dose-depedent stimulation of expression, 1-100 ng/ml)
Inhibitors (-): AG490 (0.01 mM); Janus kinase 2 inhibitor (10 g/ml); Janus kinase 3 inhibitor (30 g/ml); LY294002 (0.01 mM, reduces ADAMTS-4 expression); NL-71-101 (0.02 mM, reduces ADAMTS-4 expression); parthenolide (0.005 mM, reduces ADAMTS-4 expression); phosphatidylinositol 3-kinase (reduces ADAMTS-4 expression)
Source tissue: chondrocyte (articular chondrocyte); SW-1353 cell

Bondeson, J.; Wainwright, S.; Hughes, C.; Caterson, B. The regulation of the ADAMTS4 and ADAMTS5 aggrecanases in osteoarthritis: a review (2008), Clin. Exp. Rheumatol., 26, 139-145.
Organisms: Bos taurus, Homo sapiens, Mus musculus, Sus scrofa
Substrates and products: aggrecan + H2O => fragments of aggrecan (cleaves the Glu373-Ala374 bond) [Mus musculus, Homo sapiens, Sus scrofa, Bos taurus]
Activators (+): interleukin-1 [Mus musculus, Homo sapiens, Sus scrofa, Bos taurus]; not stimulated by phorbol ester [Mus musculus, Homo sapiens, Sus scrofa, Bos taurus]; NFkappaB [Mus musculus, Homo sapiens, Sus scrofa, Bos taurus]; oncostatin M [Mus musculus, Homo sapiens, Sus scrofa, Bos taurus]; transforming growth factor beta [Mus musculus, Homo sapiens, Sus scrofa, Bos taurus]; Tumor necrosis factor alpha [Mus musculus, Homo sapiens, Sus scrofa, Bos taurus]
Source tissue: cartilage [Mus musculus, Homo sapiens, Sus scrofa, Bos taurus]; chondrocyte [Mus musculus, Homo sapiens, Sus scrofa, Bos taurus]; macrophage [Mus musculus, Homo sapiens, Sus scrofa, Bos taurus]
Application: medicine (therapeutic target in osteoarthritis) [Mus musculus, Homo sapiens, Sus scrofa, Bos taurus]

Hills, R.; Mazzarella, R.; Fok, K.; Liu, M.; Nemirovskiy, O.; Leone, J.; Zack, M.D.; Arner, E.C.; Viswanathan, M.; Abujoub, A.; Muruganandam, A.; Sexton, D.J.; Bassill, G.J.; Sato, A.K.; Malfait, A.M.; Tortorella, M.D. Identification of an ADAMTS-4 cleavage motif using phage display leads to the development of fluorogenic peptide substrates and reveals matrilin-3 as a novel substrate (2007), J. Biol. Chem., 282, 11101-11109.
Organisms: Homo sapiens
Substrates and products: aggrecan + H2O -> fragments of aggrecan; DVQEFRGVTAVIR + H2O -> ?; HNEFRQRETYMVF + H2O -> ?; matrilin-3 + H2O -> ? (cleaves at Glu435/Ala436 generating two species of 45 and 5 kDa)
Inhibitors (-): acetyl-DVQEFRGVTAVIRNH2; acetyl-HNEFRQRETYMVF-NH2; SC81956
Molecular weight: 70000 Da (active enzyme, SDS-PAGE)
Cloning: expressed in Sf9 cells
Purification: heparin-Sepharose chromatography

Lauer-Fields, J.L.; Minond, D.; Sritharan, T.; Kashiwagi, M.; Nagase, H.; Fields, G.B. Substrate conformation modulates aggrecanase (ADAMTS-4) affinity and sequence specificity. Suggestion of a common topological specificity for functionally diverse proteases (2007), J. Biol. Chem., 282, 142-150.
Organisms: Homo sapiens
Substrates and products: aggrecan + H2O -> fragments of aggrecan; C6-(Gly-Pro-Hyp-Pro-Hyp-Gly)2-Gly-Pro-Hyp-Gly-Thr-Lys(Mca)-Gly-Glu-Leu-Glu-Gly-Arg-Gly-Thr-Lys(Dnp)-Gly-Ile-Ser-(Gly-Pro-Hyp-Pro-Hyp-Gly)2-Gly-Pro-Hyp-NH2 + H2O -> ?; [C6-(Gly-Pro-Hyp)5-Gly-Thr-Lys(7-amido-4-methylcoumarin)-Gly-Glu-Leu-Glu-Gly-Arg-Gly-Thr-Lys(2,4-dinitrophenyl)-Gly-Ile-Ser-(Gly-Pro-Hyp)5-NH2]3 + H2O -> ?
KM: 0.0471 mM for [C6-(Gly-Pro-Hyp)5-Gly-Thr-Lys(7-amido-4-methylcoumarin)-Gly-Glu-Leu-Glu-Gly-Arg-Gly-Thr-Lys(2,4-dinitrophenyl)-Gly-Ile-Ser-(Gly-Pro-Hyp)5-NH2]3 (ADAMTS-4-2, at 25°C); 0.279 mM for C6-(Gly-Pro-Hyp-Pro-Hyp-Gly)2-Gly-Pro-Hyp-Gly-Thr-Lys(Mca)-Gly-Glu-Leu-Glu-Gly-Arg-Gly-Thr-Lys(Dnp)-Gly-Ile-Ser-(Gly-Pro-Hyp-Pro-Hyp-Gly)2-Gly-Pro-Hyp-NH2 (ADAMTS-4-2, at 25°C); 0.65 mM for [C6-(Gly-Pro-Hyp)5-Gly-Thr-Lys(7-amido-4-methylcoumarin)-Gly-Glu-Leu-Glu-Gly-Arg-Gly-Thr-Lys(2,4-dinitrophenyl)-Gly-Ile-Ser-(Gly-Pro-Hyp)5-NH2]3 (ADAMTS-4-2, at 25°C); 0.761 mM for C6-(Gly-Pro-Hyp-Pro-Hyp-Gly)2-Gly-Pro-Hyp-Gly-Thr-Lys(Mca)-Gly-Glu-Leu-Glu-Gly-Arg-Gly-Thr-Lys(Dnp)-Gly-Ile-Ser-(Gly-Pro-Hyp-Pro-Hyp-Gly)2-Gly-Pro-Hyp-NH2 (ADAMTS-4-2, at 25°C)
kcat: 0.012 s-1 for [C6-(Gly-Pro-Hyp)5-Gly-Thr-Lys(7-amido-4-methylcoumarin)-Gly-Glu-Leu-Glu-Gly-Arg-Gly-Thr-Lys(2,4-dinitrophenyl)-Gly-Ile-Ser-(Gly-Pro-Hyp)5-NH2]3 (ADAMTS-4-2, at 25°C); 0.072 s-1 for C6-(Gly-Pro-Hyp-Pro-Hyp-Gly)2-Gly-Pro-Hyp-Gly-Thr-Lys(Mca)-Gly-Glu-Leu-Glu-Gly-Arg-Gly-Thr-Lys(Dnp)-Gly-Ile-Ser-(Gly-Pro-Hyp-Pro-Hyp-Gly)2-Gly-Pro-Hyp-NH2 (ADAMTS-4-2, at 25°C); 0.181 s-1 for [C6-(Gly-Pro-Hyp)5-Gly-Thr-Lys(7-amido-4-methylcoumarin)-Gly-Glu-Leu-Glu-Gly-Arg-Gly-Thr-Lys(2,4-dinitrophenyl)-Gly-Ile-Ser-(Gly-Pro-Hyp)5-NH2]3 (ADAMTS-4-2, at 25°C); 0.433 s-1 for C6-(Gly-Pro-Hyp-Pro-Hyp-Gly)2-Gly-Pro-Hyp-Gly-Thr-Lys(Mca)-Gly-Glu-Leu-Glu-Gly-Arg-Gly-Thr-Lys(Dnp)-Gly-Ile-Ser-(Gly-Pro-Hyp-Pro-Hyp-Gly)2-Gly-Pro-Hyp-NH2 (ADAMTS-4-2, at 25°C)
Cloning: expressed in 293-EBNA cells

Gendron, C.; Kashiwagi, M.; Lim, N.H.; Enghild, J.J.; Thogersen, I.B.; Hughes, C.; Caterson, B.; Nagase, H. Proteolytic activities of human ADAMTS-5: comparative studies with ADAMTS-4 (2007), J. Biol. Chem., 282, 18294-18306.
Organisms: Homo sapiens
Substrates and products: aggrecan + H2O -> fragments of aggrecan; biglycan + H2O -> ?; carboxymethylated transferrin + H2O -> ? (little activity); decorin + H2O -> ?; fibromodulin + H2O -> ?; Fibronectin + H2O -> ?
Metals and ions: Zn2+ (contains a zinc catalytic domain)
Molecular weight: 70000 Da (active enzyme, SDS-PAGE)
pH optimum: 7-9.5

Wayne, G.J.; Deng, S.J.; Amour, A.; Borman, S.; Matico, R.; Carter, H.L.; Murphy, G. TIMP-3 inhibition of ADAMTS-4 (aggrecanase-1) is modulated by interactions between aggrecan and the C-terminal domain of ADAMTS-4 (2007), J. Biol. Chem., 282, 20991-20998.
Organisms: Homo sapiens
Substrates and products: aggrecan + H2O -> fragments of aggrecan; carboxyfluorescein-AELQGRPISIAK-N,N,N',N'-tetramethyl-6-carboxyrhodamine + H2O -> carboxyfluorescein-AE + LQGRPISIAK-N,N,N',N'-tetramethyl-6-carboxyrhodamine; chondroitin 4-sulfate + H2O -> ?
Inhibitors (-): TIMP-3
Ki: 0.0000079 mM for TIMP-3
KM: 0.0203 mM for Aggrecan (in 100 mM NaCl); 0.0282 mM for chondroitin 4-sulfate (in 100 mM NaCl)
kcat: 1.16 s-1 for chondroitin 4-sulfate (in 100 mM NaCl); 1.49 s-1 for Aggrecan (in 100 mM NaCl)
Variants: the catalytic domain alone is enzymatically inactive
Cloning: the full-length mature form of ADAMTS-4 with a C-terminally His-tagged sequence is expressed in an Epstein-Barr virus nuclear antigen-expressing human embryonic kidney 293 cell line, two C-terminal domain deletion enzymes containing both catalytic and disintegrin domains and the catalytic domain alone are expressed in Drosophila S2 cells
Purification: Ni-NTA column chromatography, Radial Q column chromatography, and heparin-Sepharose column chromatography

Fushimi, K.; Troeberg, L.; Nakamura, H.; Lim, N.H.; Nagase, H. Functional differences of the catalytic and non-catalytic domains in human ADAMTS-4 and ADAMTS-5 in aggrecanolytic activity (2008), J. Biol. Chem., 283, 6706-6716.
Organisms: Homo sapiens
Substrates and products: aggrecan + H2O -> fragments of aggrecan; fibromodulin + H2O -> ? (cleaves at the Tyr44-Ala45 bond)
Activators (+): C-terminal thrombospondin type I motif of ADAMTS-5 (addition of the C-terminal thrombospondin type I motif of ADAMTS-5 to the C terminus of ADAMTS-4 increases the activity of ADAMTS-4 against aggrecan and fibromodulin severalfold)
Inhibitors (-): heparin (0.1 mg/ml, selective inhibition of full-length ADAMTS-4)
Cloning: expressed in HEK293-EBNA cells
Purification: anti-FLAG M2-agarose column chromatography

Mosyak, L.; Georgiadis, K.; Shane, T.; Svenson, K.; Hebert, T.; McDonagh, T.; Mackie, S.; Olland, S.; Lin, L.; Zhong, X.; Kriz, R.; Reifenberg, E.L.; Collins-Racie, L.A.; Corcoran, C.; Freeman, B.; Zollner, R.; Marvell, T.; Vera, M.; Sum, P.E.; Lavallie, E.R.; Stahl, M.; Somers, W. Crystal structures of the two major aggrecan degrading enzymes, ADAMTS4 and ADAMTS5 (2008), Protein Sci., 17, 16-21.
Organisms: Homo sapiens
Substrates and products: Abz-TEGEARGSVI-Dap(2,4-dinitrophenyl)-KK + H2O -> ?; aggrecan + H2O -> fragments of aggrecan
Inhibitors (-): batimastat
Crystal structure: vapour diffusion method with 10% PEG 4K, 0.1 M MES (pH 6.0)
Cloning: expressed in CHO cells
Purification: polypropyl aspartamide hydrophobic interaction column chromatography, gel filtration, anti-Flag M2 affinity chromatogaphy, and Mono Q column chromatography

Wang, Z.H.; Yang, Z.Q.; He, X.J.; Wang, L.; Li, L.X.; Tu, J.B. Effects of RNAi-mediated inhibition of aggrecanase-1 and aggrecanase-2 on rat costochondral chondrocytes in vitro (2008), Acta Pharmacol. Sin., 29, 1215-1226.
Organisms: Rattus norvegicus
Inhibitors (-): interleukin-1beta (lower mRNA level of aggrecan)
Source tissue: chondrocyte

Yatabe, T.; Mochizuki, S.; Takizawa, M.; Chijiiwa, M.; Okada, A.; Kimura, T.; Fujita, Y.; Matsumoto, H.; Toyama, Y.; Okada, Y. Hyaluronan inhibits expression of ADAMTS4 (aggrecanase-1) in human osteoarthritic chondrocytes (2009), Ann. Rheum. Dis., 68, 1051-1058.
Organisms: Homo sapiens
Substrates and products: aggrecan + H2O -> ? (100 microg/ml)
Activators (+): interleukin-1alpha (induced gene expression in osteoarthritic chondrocytes)
Inhibitors (-): hyaluronan (hyaluronan 800 kDA and 2700 kDa decreased IL1alpha-induced expression of aggrecanase-1 decreased); KB-R7785; TIMP3
Source tissue: articular cartilage; chondrocyte

Rogerson, F.M.; Stanton, H.; East, C.J.; Golub, S.B.; Tutolo, L.; Farmer, P.J.; Fosang, A.J. Evidence of a novel aggrecan-degrading activity in cartilage: Studies of mice deficient in both ADAMTS-4 and ADAMTS-5 (2008), Arthritis Rheum., 58, 1664-1673.
Organisms: Mus musculus
Substrates and products: aggrecan + H2O -> ? (40 microg)
Activators (+): interleukin-1alpha (increase of ADAMTS-4 in wild-type mice); retinoic acid
Source tissue: cartilage; femur

Pockert, A.J.; Richardson, S.M.; Le Maitre, C.L.; Lyon, M.; Deakin, J.A.; Buttle, D.J.; Freemont, A.J.; Hoyland, J.A. Modified expression of the ADAMTS enzymes and tissue inhibitor of metalloproteinases 3 during human intervertebral disc degeneration (2009), Arthritis Rheum., 60, 482-491.
Organisms: Homo sapiens
Natural substrates and products: aggrecan + H2O -> ?
Activators (+): higher enzyme expression in degenerated intervertebral discs
Source tissue: annulus fibrosus disci intervertebralis; intervertebral disc; nucleus pulposus
pH optimum: 8 (assay at)

Miwa, H.E.; Gerken, T.A.; Huynh, T.D.; Duesler, L.R.; Cotter, M.; Hering, T.M. Conserved sequence in the aggrecan interglobular domain modulates cleavage by ADAMTS-4 and ADAMTS-5 (2009), Biochim. Biophys. Acta, 1790, 161-172.
Organisms: Homo sapiens
Substrates and products: aggrecan + H2O -> ? (2-8 microg, assay at pH 7.2, 37°C, reaction stopped by addition of 21 mM EDTA); aggrecan + H2O -> ? (non-conservative mutation at P2' position of the bovine aggrecan (R375L) does not result in an observable difference in ADAMTS-4 susceptibility. Mutations in recombinant bovine aggrecan at Ser377 to Thr or Asn do not result in any significant difference in ADAMTS-4 cleavage. The S377Q mutation results in a significant reduction of cleavage by ADAMTS-4. The S377Q mutant is susceptible to cleavage by the C-terminally truncated ADAMTS-4. The S377A mutant is cleaved similarly to wild-type aggrecan)
Activators (+): substrate specificity of ADAMTS-4 against recombinant aggrecan, aggrecan mutants T370Q and T352V-T355V-T357V lead to a faster aggrecan cleavage
Inhibitors (-): substrate specificity of ADAMTS-4 against recombinant aggrecan, aggrecan mutants V356A-V361A-E362D, V361Q-E362K, D360H-V361Q-E362K, S377Q lead to aggrecan cleavage inhibition
pH optimum: 7.2 (assay at)
Temperature optimum: 37 °C (assay at)

Hopper, D.W.; Vera, M.D.; How, D.; Sabatini, J.; Xiang, J.S.; Ipek, M.; Thomason, J.; Hu, Y.; Feyfant, E.; Wang, Q.; Georgiadis, K.E.; Reifenberg, E.; Sheldon, R.T.; Keohan, C.C.; Majumdar, M.K.; Morris, E.A.; Skotnicki, J.; Sum, P.E. Synthesis and biological evaluation of ((4-keto)-phenoxy)methyl biphenyl-4-sulfonamides: a class of potent aggrecanase-1 inhibitors (2009), Bioorg. Med. Chem. Lett., 19, 2487-2491.
Organisms: Mus musculus
Inhibitors (-): (R)-2-(3-fluoro-4'-((5-oxo-5,6,7,8-tetrahydronaphthalen-2-yloxy)methyl)biphenyl-4-ylsulfonamido)-3-methylbutanoic acid; (R)-2-(4'-((2,8-bis(trifluoromethyl)quinolin-4-yloxy)methyl)biphenyl-4-ylsulfonamido)-3-methylbutanoic acid; (R)-2-(4'-((3-(dimethylamino)phenoxy)methyl)biphenyl-4-ylsulfonamido)-3-methylbutanoic acid; (R)-2-(4'-((3-acetylphenoxy)methyl)biphenyl-4-ylsulfonamido)-3-methylbutanoic acid; (R)-2-(4'-((3-benzoylphenoxy)methyl)biphenyl-4-ylsulfonamido)-3-methylbutanoic acid; (R)-2-(4'-((3-fluorophenoxy)methyl)biphenyl-4-ylsulfonamido)-3-methylbutanoic acid; (R)-2-(4'-((3-hydroxyphenoxy)methyl)biphenyl-4-ylsulfonamido)-3-methylbutanoic acid; (R)-2-(4'-((3-methoxyphenoxy)methyl)biphenyl-4-ylsulfonamido)-3-methylbutanoic acid; (R)-2-(4'-((4-(4-fluorobenzoyl)phenoxy)methyl)biphenyl-4-ylsulfonamido)-3-methylbutanoic acid; (R)-2-(4'-((4-(cyclohexanecarbonyl)phenoxy)methyl)biphenyl-4-ylsulfonamido)-3-methylbutanoic acid; (R)-2-(4'-((4-(tert-butoxycarbonylamino)phenoxy)methyl)biphenyl-4-ylsulfonamido)-3-methylbutanoic acid; (R)-2-(4'-((4-acetylphenoxy)methyl)biphenyl-4-ylsulfonamido)-3-methylbutanoic acid; (R)-2-(4'-((4-fluorophenoxy)methyl)biphenyl-4-ylsulfonamido)-3-methylbutanoic acid; (R)-2-(4'-((4-isobutyrylphenoxy)methyl)biphenyl-4-ylsulfonamido)-3-methylbutanoic acid; (R)-2-(4'-((4-methoxyphenoxy)methyl)biphenyl-4-ylsulfonamido)-3-methylbutanoic acid; (R)-3-methyl-2-(4'-((3-methylquinolin-2-yloxy)methyl)biphenyl-4-ylsulfonamido)butanoic acid; (R)-3-methyl-2-(4'-((4-(6-methylpyridin-2-yloxy)phenoxy)methyl)biphenyl-4-ylsulfonamido)butanoic acid; (R)-3-methyl-2-(4'-((4-(morpholine-4-carbonyl)phenoxy)methyl)biphenyl-4-ylsulfonamido)butanoic acid; (R)-3-methyl-2-(4'-((4-(morpholinomethyl)phenoxy)methyl)biphenyl-4-ylsulfonamido)butanoic acid; (R)-3-methyl-2-(4'-((4-(pyridin-2-yloxy)phenoxy)methyl)biphenyl-4-ylsulfonamido)butanoic acid; (R)-3-methyl-2-(4'-((4-(pyrrolidine-1-carbonyl)phenoxy)methyl)biphenyl-4-ylsulfonamido)butanoic acid; (R)-3-methyl-2-(4'-((4-phenoxyphenoxy)methyl)biphenyl-4-ylsulfonamido)butanoic acid; (R)-3-methyl-2-(4'-((5-(trifluoromethyl)pyridin-2-yloxy)methyl)biphenyl-4-ylsulfonamido)butanoic acid; (R)-3-methyl-2-(4'-((5-oxo-5,6,7,8-tetrahydronaphthalen-2-yloxy)methyl)-3-(trifluoromethoxy)biphenyl-4-ylsulfonamido)butanoic acid; (R)-3-methyl-2-(4'-((5-oxo-5,6,7,8-tetrahydronaphthalen-2-yloxy)methyl)-3-(trifluoromethyl)biphenyl-4-ylsulfonamido)butanoic acid; (R)-3-methyl-2-(4'-((5-oxo-5,6,7,8-tetrahydronaphthalen-2-yloxy)methyl)biphenyl-4-ylsulfonamido)butanoic acid; (R)-3-methyl-2-(4'-((quinolin-2-yloxy)methyl)biphenyl-4-ylsulfonamido)butanoic acid
IC50: 0.00008 mM for (R)-2-(4'-((4-(4-fluorobenzoyl)phenoxy)methyl)biphenyl-4-ylsulfonamido)-3-methylbutanoic acid; 0.00009 mM for (R)-2-(4'-((4-(cyclohexanecarbonyl)phenoxy)methyl)biphenyl-4-ylsulfonamido)-3-methylbutanoic acid; 0.0001 mM for (R)-2-(4'-((4-isobutyrylphenoxy)methyl)biphenyl-4-ylsulfonamido)-3-methylbutanoic acid; 0.00018 mM for (R)-2-(3-fluoro-4'-((5-oxo-5,6,7,8-tetrahydronaphthalen-2-yloxy)methyl)biphenyl-4-ylsulfonamido)-3-methylbutanoic acid; 0.0002 mM for (R)-2-(4'-((2,8-bis(trifluoromethyl)quinolin-4-yloxy)methyl)biphenyl-4-ylsulfonamido)-3-methylbutanoic acid; 0.0002 mM for (R)-3-methyl-2-(4'-((3-methylquinolin-2-yloxy)methyl)biphenyl-4-ylsulfonamido)butanoic acid; 0.00023 mM for (R)-3-methyl-2-(4'-((5-oxo-5,6,7,8-tetrahydronaphthalen-2-yloxy)methyl)biphenyl-4-ylsulfonamido)butanoic acid; 0.00023 mM for (R)-2-(4'-((3-benzoylphenoxy)methyl)biphenyl-4-ylsulfonamido)-3-methylbutanoic acid; 0.0004 mM for (R)-3-methyl-2-(4'-((4-phenoxyphenoxy)methyl)biphenyl-4-ylsulfonamido)butanoic acid; 0.0004 mM for (R)-3-methyl-2-(4'-((quinolin-2-yloxy)methyl)biphenyl-4-ylsulfonamido)butanoic acid; 0.00043 mM for (R)-2-(4'-((4-acetylphenoxy)methyl)biphenyl-4-ylsulfonamido)-3-methylbutanoic acid; 0.00059 mM for (R)-2-(4'-((4-(tert-butoxycarbonylamino)phenoxy)methyl)biphenyl-4-ylsulfonamido)-3-methylbutanoic acid; 0.00073 mM for (R)-3-methyl-2-(4'-((4-(6-methylpyridin-2-yloxy)phenoxy)methyl)biphenyl-4-ylsulfonamido)butanoic acid; 0.0008 mM for (R)-3-methyl-2-(4'-((5-(trifluoromethyl)pyridin-2-yloxy)methyl)biphenyl-4-ylsulfonamido)butanoic acid; 0.0009 mM for (R)-3-methyl-2-(4'-((4-(pyridin-2-yloxy)phenoxy)methyl)biphenyl-4-ylsulfonamido)butanoic acid; 0.001 mM for (R)-2-(4'-((3-acetylphenoxy)methyl)biphenyl-4-ylsulfonamido)-3-methylbutanoic acid; 0.0011 mM for (R)-2-(4'-((3-hydroxyphenoxy)methyl)biphenyl-4-ylsulfonamido)-3-methylbutanoic acid; 0.0012 mM for (R)-2-(4'-((3-fluorophenoxy)methyl)biphenyl-4-ylsulfonamido)-3-methylbutanoic acid; 0.0016 mM for (R)-2-(4'-((4-methoxyphenoxy)methyl)biphenyl-4-ylsulfonamido)-3-methylbutanoic acid; 0.0017 mM for (R)-2-(4'-((4-fluorophenoxy)methyl)biphenyl-4-ylsulfonamido)-3-methylbutanoic acid; 0.0018 mM for (R)-2-(4'-((3-methoxyphenoxy)methyl)biphenyl-4-ylsulfonamido)-3-methylbutanoic acid; 0.0019 mM for (R)-3-methyl-2-(4'-((4-(pyrrolidine-1-carbonyl)phenoxy)methyl)biphenyl-4-ylsulfonamido)butanoic acid; 0.0032 mM for (R)-3-methyl-2-(4'-((5-oxo-5,6,7,8-tetrahydronaphthalen-2-yloxy)methyl)-3-(trifluoromethyl)biphenyl-4-ylsulfonamido)butanoic acid; 0.0049 mM for (R)-2-(4'-((3-(dimethylamino)phenoxy)methyl)biphenyl-4-ylsulfonamido)-3-methylbutanoic acid; 0.0052 mM for (R)-3-methyl-2-(4'-((4-(morpholine-4-carbonyl)phenoxy)methyl)biphenyl-4-ylsulfonamido)butanoic acid; 0.006 mM for (R)-3-methyl-2-(4'-((4-(morpholinomethyl)phenoxy)methyl)biphenyl-4-ylsulfonamido)butanoic acid; 0.02 mM for (R)-3-methyl-2-(4'-((5-oxo-5,6,7,8-tetrahydronaphthalen-2-yloxy)methyl)-3-(trifluoromethoxy)biphenyl-4-ylsulfonamido)butanoic acid
Application: medicine (stop progression of cartilage degradation in osteoarthritis by prevention of aggrecan cleavage via inhibition of aggrecanase-1)

Hamel, M.G.; Ajmo, J.M.; Leonardo, C.C.; Zuo, F.; Sandy, J.D.; Gottschall, P.E. Multimodal signaling by the ADAMTSs (a disintegrin and metalloproteinase with thrombospondin motifs) promotes neurite extension (2008), Exp. Neurol., 210, 428-440.
Organisms: Homo sapiens
Substrates and products: brevican + H2O -> ? (assay at 37°C, 3 h, 25 nM recombinant ADAMTS)
Inhibitors (-): PD98059 (inhibition of MAP kinase signaling pathway result in inhibition of neurite outgrowth induced by ADAMTS4); U0126 (inhibition of MAP kinase signaling pathway result in inhibition of neurite outgrowth induced by ADAMTS4)
Localisation: cell surface; extracellular
Variants: E362Q (proteolytically inactive, but still activationg effect on neurite extension)
Temperature optimum: 37 °C (assay at)
Cloning: expression in neurons from cerebral cortex from rats
Application: neurite extension mediated by the MAP kinase pathway, increased number of primary and secondary neurites

Takizawa, M.; Yatabe, T.; Okada, A.; Chijiiwa, M.; Mochizuki, S.; Ghosh, P.; Okada, Y. Calcium pentosan polysulfate directly inhibits enzymatic activity of ADAMTS4 (aggrecanase-1) in osteoarthritic chondrocytes (2008), FEBS Lett., 582, 2945-2949.
Organisms: Homo sapiens
Substrates and products: aggrecan + H2O -> ? (2mg/ml, assay at 37°C, 16 h)
Activators (+): interleukin-1alpha
Inhibitors (-): calcium pentosan polysulfate (no impact on gene expression, but directly inhibit the aggrecanase activity)
Source tissue: chondrocyte (humans with osteoarthritis)
Temperature optimum: 37 °C (assay at)

Demircan, K.; Gunduz, E.; Gunduz, M.; Beder, L.B.; Hirohata, S.; Nagatsuka, H.; Cengiz, B.; Cilek, M.Z.; Yamanaka, N.; Shimizu, K.; Ninomiya, Y. Increased mRNA expression of ADAMTS metalloproteinases in metastatic foci of head and neck cancer (2009), Head Neck, 10, 793-801.
Organisms: Homo sapiens
Inhibitors (-): lower expression level in majority of primary tumors
Source tissue: head and neck squamous cell carcinoma cell line (primary tumor); lymph node (metastatic lymph node)

Ahmad, R.; Sylvester, J.; Ahmad, M.; Zafarullah, M. Adaptor proteins and Ras synergistically regulate IL-1-induced ADAMTS-4 expression in human chondrocytes (2009), J. Immunol., 182, 5081-5087.
Organisms: Homo sapiens
Substrates and products: aggrecan + H2O -> ?
Activators (+): IL-1beta (10 ng/ml, 20 min, upregulation of ADAMTS-4 only in presence of adaptor proteins MyD88, IRAK1 and TRAF6); TNF-alpha (10 ng/ml)
Inhibitors (-): down-regulation of IL-1beta-induced ADAMTS-4 activation by Ras knockdown or inhibition of reactive oxygen species by antioxidants along with ablation of MyD88, IRAK1, or TRAF6; inducing effect of IL-1beta partially blocked by knockdown of adaptor proteins MyD88, IRAK1 or TRAF6
Source tissue: articular cartilage; chondrocyte; knee

Frank, J.E.; Thompson, V.P.; Brown, M.P.; Sandy, J.D. Removal of O-linked and N-linked oligosaccharides is required for optimum detection of NITEGE neoepitope on ADAMTS4-digested fetal aggrecans: implications for specific N-linked glycan-dependent aggrecanolysis at Glu373-Ala374 (2008), Osteoarthritis Cartilage, 17, 777-781.
Organisms: Homo sapiens
Substrates and products: aggrecan + H2O -> G1-NITEGE374 + ? (assay at pH 7.5, 16 h, 37°C, 100 nM ADAMTS4, reaction stopped by addition of Na acetate, Tris and EDTA)
pH optimum: 7.5 (assay at)
Temperature optimum: 37 °C (assay at)

Cheung, K.S.; Hashimoto, K.; Yamada, N.; Roach, H.I. Expression of ADAMTS-4 by chondrocytes in the surface zone of human osteoarthritic cartilage is regulated by epigenetic DNA de-methylation (2009), Rheumatol. Int., 29, 525-534.
Organisms: Homo sapiens
Activators (+): increased gene expression is result of DNA methylation, resulting in heritable and permanent expression of ADAMTS-4 in osteoarthritis chondrocytes; increasing osteoarthritis severity results in increased number of ADAMTS-4 producing chondrocytes and in increased depth at which these chondrocytes are found, in healty cartilage ADAMTS-4 producing chondrocytes only in little numbers and located near the surface
Source tissue: articular cartilage (healthy humans or humans with osteoarthritis); chondrocyte (degradative chondrocytes express ADAMTS-4); femur (femoral head)

Lim, N.H.; Kashiwagi, M.; Visse, R.; Jones, J.; Enghild, J.J.; Brew, K.; Nagase, H. Reactive-site mutants of N-TIMP-3 that selectively inhibit ADAMTS-4 and ADAMTS-5: biological and structural implications (2010), Biochem. J., 431, 113-122.
Organisms: Homo sapiens
Substrates and products: recombinant protein substrate based on the IGD (interglobular domain) of aggrecan, gst-IGD-flag
Inhibitors (-): N-terminal inhibitory domain of tissue inhibitor of metalloproteinases 3 (N-terminal mutants of N-TIMP-3 (tissue inhibitor of metalloproteinases 3) that have lost their matrix metalloproteinase P-inhibitory activities (N-TIMP-3(T2G)and [-1A]N-TIMP-3), retain their ability to inhibit ADAMTS-4 and ADAMTS-5. The [-2A]N-TIMP-3 mutant also retains strong affinity with ADAMTS-5, but has a lower affinity for ADAMTS-4 and ADAM17)
Ki: Ki(app) of N-terminal alanine-extension mutants and of position [-1] mutants of N-terminal inhibitory domain of tissue inhibitor of metalloproteinases 3
Temperature optimum: 37 °C (assay at)

Zha, Y.; Chen, Y.; Xu, F.; Li, T.; Zhao, C.; Cui, L. ADAMTS4 level in patients with stable coronary artery disease and acute coronary syndromes (2010), Biomed. Pharmacother., 64, 160-164.
Organisms: Homo sapiens
Source tissue: blood plasma (from patients with stable effort angina pectoris, acute coronary syndromes and in controls. Higher levels of ADAMTS4 are found with progression of coronary artery disease from stable effort angina pectoris to unstable angina pectoris to non-ST-segment elevation acute myocardial infarction and to ST-segment elevation acute myocardial infarction)
Application: medicine (the pattern of ADAMTS4 release observed is clearly different in various forms of ACS. ADAMTS4 shows a weak correlation with high-sensitivity C-reactive protein. However, no significant correlation is found between ADAMTS4 and troponin T in acute coronary syndromes patients)

Cudic, M.; Burstein, G.D.; Fields, G.B.; Lauer-Fields, J. Analysis of flavonoid-based pharmacophores that inhibit aggrecanases (ADAMTS-4 and ADAMTS-5) and matrix metalloproteinases through the use of topologically constrained peptide substrates (2009), Chem. Biol. Drug Des., 74, 473-482.
Organisms: Sus scrofa
Substrates and products: Lys(7-methoxycoumarin-4-yl)-Lys-Gln-Glu-Phe-Arg-Gly-Gln-Thr-Lys(Dnp)-NH2 + H2O -> ?; Lys(carboxyfluorescein)-Asp-Val-Gln-Glu-Phe-Arg-Gly-Val-Thr-Ala-Val-Ile-Arg-Lys(tetramethylrhodamine)-Lys-Gly-Lys-NH2 + H2O -> ?
Inhibitors (-): (E)-4-[2-(3,5-dihydroxyphenyl)ethenyl]1,2-benzenediol (i.e. piceatannol); pyrogallol
Ki: 0.00268 mM for (E)-4-[2-(3,5-dihydroxyphenyl)ethenyl]1,2-benzenediol (pH 7.5, 37°C, substrate: C6-(Gly-Pro-Hyp-Pro-Hyp-Gly)2-Gly-Pro-Hyp-Gly-Thr-Lys(7-methoxycoumarin-4-yl)-Gly-GluLeuGluGly-ArgGly-Thr-Lys(Dnp)-Gly-Ile-Ser-(Gly-Pro-Hyp-Pro-Hyp-Gly)2-Gly-Pro-Hyp-NH2); 0.00506 mM for (E)-4-[2-(3,5-dihydroxyphenyl)ethenyl]1,2-benzenediol (pH 7.5, 37°C, substrate: pH 7.5, 37°C, substrate: Lys(7-methoxycoumarin-4-yl)-Lys-Gln-Glu-Phe-Arg-Gly-Gln-Thr-Lys(Dnp)-NH2); 0.00634 mM for pyrogallol (pH 7.5, 37°C, substrate: C6-(Gly-Pro-Hyp-Pro-Hyp-Gly)2-Gly-Pro-Hyp-Gly-Thr-Lys(7-methoxycoumarin-4-yl)-Gly-GluLeuGluGly-ArgGly-Thr-Lys(Dnp)-Gly-Ile-Ser-(Gly-Pro-Hyp-Pro-Hyp-Gly)2-Gly-Pro-Hyp-NH2); 0.041 mM for pyrogallol (pH 7.5, 37°C, substrate: Lys(7-methoxycoumarin-4-yl)-Lys-Gln-Glu-Phe-Arg-Gly-Gln-Thr-Lys(Dnp)-NH2)
IC50: 0.005 mM for pyrogallol (pH 7.5, 37°C)
KM: 0.035 mM for Lys(carboxyfluorescein)-Asp-Val-Gln-Glu-Phe-Arg-Gly-Val-Thr-Ala-Val-Ile-Arg-Lys(tetramethylrhodamine)-Lys-Gly-Lys-NH2 (pH 7.5, 37°C)

Cappelli, A.; Nannicini, C.; Valenti, S.; Giuliani, G.; Anzini, M.; Mennuni, L.; Giordani, A.; Caselli, G.; Stasi, L.P.; Makovec, F.; Giorgi, G.; Vomero, S. Design, synthesis, and preliminary biological evaluation of pyrrolo[3,4-c]quinolin-1-one and oxoisoindoline derivatives as aggrecanase inhibitors (2010), ChemMedChem, 5, 739-748.
Organisms: Homo sapiens
Substrates and products: aggrecan-interglobular domain + H2O -> ? (cleavage site Glu373-Ala374 in aggrecaninterglobular domain)
Inhibitors (-): (2R,5R)-1-([4-[(2,4-dichlorobenzyl)oxy]phenyl]sulfonyl)-N,5-dihydroxy-3,3-dimethylpiperidine-2-carboxamide; 2-[4-(benzyloxy)phenyl]-2,3-dihydro-1-oxo-1H-pyrrolo[3,4-c]quinoline-4-carboxylate (the inhibitor is unable to discriminate between ADAMTS-5 and ADAMTS-4); 2-[4-(benzyloxy)phenyl]-2,3-dihydro-N-hydroxy-1-oxo-1H-pyrrolo[3,4-c]quinoline-4-carboxamide; design of ADAMTS-4 inhibitors. No inhibition observed with the ADAMTS-5 inhibitors: 2-[4-(benzyloxy)phenyl]-3-oxoisoindoline-4-carboxylic acid or 2-[4-(benzyloxy)phenyl]-N-hydroxy-3-oxoisoindoline-4-carboxamide; N2-(biphenyl-4-ylcarbonyl)-N-(2-phenylpropan-2-yl)-L-alpha-glutamine
IC50: 0.0000011 mM for (2R,5R)-1-([4-[(2,4-dichlorobenzyl)oxy]phenyl]sulfonyl)-N,5-dihydroxy-3,3-dimethylpiperidine-2-carboxamide (37°C, pH and temperature not specified in the publication); 0.00021 mM for N2-(biphenyl-4-ylcarbonyl)-N-(2-phenylpropan-2-yl)-L-alpha-glutamine (37°C, pH and temperature not specified in the publication); 0.00021 mM for 2-[4-(benzyloxy)phenyl]-2,3-dihydro-N-hydroxy-1-oxo-1H-pyrrolo[3,4-c]quinoline-4-carboxamide (37°C, pH and temperature not specified in the publication); 0.015 mM for 2-[4-(benzyloxy)phenyl]-2,3-dihydro-1-oxo-1H-pyrrolo[3,4-c]quinoline-4-carboxylate (37°C, pH and temperature not specified in the publication)

Enzyme: EC 3.4.24.82: ADAMTS-4 endopeptidase.
Hashimoto 2004, Names used: ADAMTS4 (a disintegrin and metalloproteinase with thrombospondin motifs); aggrecanase-1
Wainwright 2006, Names used: ADAMTS4
Cross 2005, Names used: ADAMTS-4
Song 2007, Names used: a disintegrin and metalloproteinase with thrombospondin motifs-4; ADAMTS-4; TS-4
Wagsaeter 2008, Names used: a disintegrin and metalloproteinase with thrombospondin motifs-4; ADAMTS-4; aggrecanase 1
Wittwer 2007, Names used: a disintegrin and metalloproteinase with thrombospondin motifs-4; ADAMTS-4; aggrecanase 1
El Mabrouk 2007, Names used: a disintegrin and metalloproteinase with thrombospondin motifs-4; ADAMTS-4; aggrecanase-1
Bondeson 2008, Names used: ADAMTS4 [Mus musculus, Homo sapiens, Sus scrofa, Bos taurus]; aggrecanase-1 [Mus musculus, Homo sapiens, Sus scrofa, Bos taurus]
Hills 2007, Names used: a disintegrin and metalloproteinase with thrombospondin motifs-4; ADAMTS-4; aggrecanase 1
Lauer-Fields 2007, Names used: ADAMTS-4; ADAMTS-4-2 (ADAMTS-4 lacking the spacer sequence); aggrecanase-1
Gendron 2007, Names used: a disintegrin and metalloproteinase with thrombospondin motifs-4; ADAMTS-4; aggrecanase 1
Wayne 2007, Names used: a disintegrin and metalloproteinase with thrombospondin motifs-4; ADAMTS-4; aggrecanase 1
Fushimi 2008, Names used: a disintegrin and metalloproteinase with thrombospondin motifs-4; ADAMTS-4; aggrecanase-1
Mosyak 2008, Names used: ADAMTS4; aggrecanase-1
Wang 2008, Protein: Adamts4 (Q9ESP7)
Wang 2008, Names used: ADAMTS-4; aggrecanase-1
Yatabe 2009, Names used: ADAMTS4; aggrecanase-1
Rogerson 2008, Protein: no enzyme activity in TS-4 deficient mice
Rogerson 2008, Names used: ADAMTS-4
Pockert 2009, Names used: ADAMTS-4
Miwa 2009, Protein: recombinant
Miwa 2009, Names used: ADAMTS-4
Hopper 2009, Protein: Adamts4 (Q8BNJ2)
Hopper 2009, Names used: ADAMTS-4; agg-1; aggrecanase-1
Hamel 2008, Protein: ADAMTS4 (O75173)
Hamel 2008, Names used: ADAMTS4
Takizawa 2008, Names used: ADAMTS4; aggrecanase-1
Demircan 2009, Names used: ADAMTS4
Ahmad 2009, Names used: ADAMTS-4; aggrecanase-1
Frank 2008, Protein: ADAMTS4 (O75173)
Frank 2008, Names used: a disintegrin and metalloprotease with thrombospondin motifs-4; ADAMTS-4
Cheung 2009, Protein: ADAMTS4 (O75173)
Cheung 2009, Names used: ADAMTS-4
Lim 2010, Names used: ADAMTS-4 (ADAMTS-4 which lacks the C-terminal spacer domain)
Zha 2010, Names used: ADAMTS4
Cudic 2009, Names used: ADAMTS-4; aggrecanase-1
Cappelli 2010, Names used: ADAMTS-4; aggrecanase-1